# OGT-HIRA complex

Organism: Homo sapiens
Source: CORUM
Cell line: HEK293T cells
Purification: coimmunoprecipitation
Reference: PMID 27217568

OGT interacts with UBN1, modifies HIRA, and promotes nucleosome assembly of H3.3.

Subunits (4):
- CABIN1 (calcineurin binding protein 1): Calcineurin-binding protein cabin-1
- HIRA (histone cell cycle regulator): Protein HIRA
- OGT (O-linked N-acetylglucosamine (GlcNAc) transferase): UDP-N-acetylglucosamine--peptide N-acetylglucosaminyltransferase 110 kDa subunit
- UBN1 (ubinuclein 1): Ubinuclein-1

Functions: nucleosome assembly; regulation of cellular senescence
